Pathway figure: Identification of Primary Gene Targets of TFAP2C in Hormone Responsive Breast Carcinoma Cells
Paper: Identification of Primary Gene Targets of TFAP2C in Hormone Responsive Breast Carcinoma Cells. George W. Woodfield, et al. Genes Chromosomes Cancer. ;49(10):948-962. PMC2928401, Figure 8
Possible Homo sapiens genes, matched automatically to the figure's text: CRABP2, ACD, SCARB1, NCOA1, PRLR, HSP90AA1, UNK, NCOA3, SP7, MTHFD1, CD55, COL18A1, ESR1, EPHB4, MYC, MYCBP2, COMT, SMAD3, TP63, SHC1, IGFBP5, BHLHE40, BTC, EPS8

Caption: The 447 TFAP2C target genes were analyzed using Ingenuity Systems to determine associations between genes for the purpose of defining physiologic pathways regulated by TFAP2C. The main pathway (with the greatest number of genes) is shown and was characterized as involved in cell growth and proliferation. Prominent genes noted in this network include MYC, ESR1 and ERK. Red tone indicates genes repressed by TFAP2C and green indicates genes induced by TFAP2C. Inset: Retinoic acid signaling pathway was also identified as a prominent network involved with TFAP2C target genes, RXR, RAR and CRABP2.
